Organism: Homo sapiens
Source: DisGeNet, disease

Members (6):
- MYBPC1, MYH3, NALCN, TNNI2, TNNT3, TPM2

Category: ARTHROGRYPOSIS, DISTAL, TYPE 1